# aurachin B dehydrogenase
KEGG ortholog K21271
Symbol: auaH
EC: 1.1.1.394

## Reactions catalysed
  Aurachin B + NAD+ + H2O <=> 4-Hydroxy-2-methyl-3-oxo-4-[(2E,6E)-farnesyl]-3,4-dihydroquinoline 1-oxide + NADH + H+ (R11149)

## Pathways
  Biosynthesis of various antibiotics (map00998)
  Metabolic pathways (map01100)
  Biosynthesis of secondary metabolites (map01110)

## Modules
  Aurachin biosynthesis, anthranilate => aurachin A (M00848)

## Functional classification
  Enzymes > 1. Oxidoreductases > 1.1  Acting on the CH-OH group of donors > 1.1.1  With NAD+ or NADP+ as acceptor > 1.1.1.394  aurachin B dehydrogenase

## Cross-references
  RN: R11149
  COG: COG0451

## References
  Katsuyama Y et al. A semipinacol rearrangement directed by an enzymatic system featuring dual-function FAD-dependent monooxygenase. Angew Chem Int Ed Engl 51:9437-40 (2012) doi:10.1002/anie.201204138
